Rubisco shunt

Organism: Arabidopsis thaliana
Source: AraCyc 15.0

Reaction steps:
1. β-D-fructofuranose 6-phosphate + D-glyceraldehyde 3-phosphate <=> D-erythrose 4-phosphate + D-xylulose 5-phosphate (EC 2.2.1.1; 2TRANSKETO-RXN)
   enzyme: transketolase, encoded by AT2G45290.1; evidence: computational
   enzyme: transketolase, encoded by AT3G60750.1; evidence: computational, experimental, PMID 24328790
2. β-D-fructofuranose 6-phosphate + D-erythrose 4-phosphate <=> D-sedoheptulose 7-phosphate + D-glyceraldehyde 3-phosphate (EC 2.2.1.2; TRANSALDOL-RXN; location: cytosol, chloroplast stroma)
   enzyme: transaldolase, encoded by AT1G12230.2, AT5G13420.1, AT3G60750.1; evidence: computational
   enzyme: transaldolase, encoded by AT2G45290.1; evidence: computational, experimental, PMID 24328790
3. D-sedoheptulose 7-phosphate + D-glyceraldehyde 3-phosphate <=> D-ribose 5-phosphate + D-xylulose 5-phosphate (EC 2.2.1.1; 1TRANSKETO-RXN)
   enzyme: transketolase, encoded by AT3G60750.1, AT2G45290.1; evidence: computational, experimental, PMID 24328790
4. D-ribose 5-phosphate <=> D-ribulose 5-phosphate (EC 5.3.1.6; RIB5PISOM-RXN)
   enzyme: ribose-5-phosphate isomerase, encoded by AT5G44520.2, AT3G04880.1, AT1G71100.1, AT3G04790.1; evidence: computational
   enzyme: ribose-5-phosphate isomerase, encoded by AT2G01290.1; evidence: computational, experimental, PMID 19744161
5. D-xylulose 5-phosphate <=> D-ribulose 5-phosphate (EC 5.1.3.1; RIBULP3EPIM-RXN)
   enzyme: ribulose-phosphate 3-epimerase, encoded by AT5G61410.1, AT3G01850.1, AT1G63290.1; evidence: computational
   follows step 3
6. D-ribulose 5-phosphate + ATP => H+ + D-ribulose-1,5-bisphosphate + ADP (EC 2.7.1.19; PHOSPHORIBULOKINASE-RXN)
   enzyme: phosphoribulokinase, encoded by CP12-2 (AT3G62410.1); evidence: computational
   enzyme: phosphoribulokinase, encoded by PRK (AT1G32060.1); evidence: experimental, PMID 16258009
   follows step 4
7. D-ribulose-1,5-bisphosphate + CO2 + H2O => 2 3-phospho-D-glycerate + 2 H+ (EC 4.1.1.39; RIBULOSE-BISPHOSPHATE-CARBOXYLASE-RXN)
   enzyme: ribulose-bisphosphate carboxylase, encoded by AT2G07732.1, ATMG00280.1, rbcS1A (AT1G67090.1), rbcS2B (AT5G38420.1), rbcS1B (AT5G38430.1); evidence: computational
   enzyme: ribulose bisphosphate carboxylase, encoded by ATCG00490.1 + rbcS3B (AT5G38410.3), ATCG00490.1 + rbcS1A (AT1G67090.1), ATCG00490.1 + rbcS2B (AT5G38420.1); located in chloroplast; evidence: computational
8. 3-phospho-D-glycerate <=> 2-phospho-D-glycerate (EC 5.4.2.12; 3PGAREARR-RXN)
   enzyme: 2,3-bisphosphoglycerate-independent phosphoglycerate mutase, encoded by AT1G09780.1, AT3G08590.1; evidence: computational
   enzyme: AT3G30841, encoded by AT3G30841.1; evidence: computational
   enzyme: AT4G09520, encoded by AT4G09520.1; evidence: computational
9. 2-phospho-D-glycerate <=> phosphoenolpyruvate + H2O (EC 4.2.1.11; 2PGADEHYDRAT-RXN)
   enzyme: enolase, encoded by AT2G36530.1; evidence: experimental, PMID 12032082
   enzyme: phosphopyruvate hydratase, encoded by AT1G74030.1; located in plastid; evidence: computational, experimental, PMID 19223001
   enzyme: phosphopyruvate hydratase, encoded by AT2G29560.1; evidence: computational
   follows step 7
10. H+ + phosphoenolpyruvate + ADP => pyruvate + ATP (EC 2.7.1.40; PEPDEPHOS-RXN; location: chloroplast stroma, cytosol)
   enzyme: pyruvate kinase, encoded by PKp1 (AT3G22960.1) + PKp3 (AT1G32440.1); cofactors: Mg2+, K+; activated by D-gluconate 6-phosphate; inhibited by L-glutamate, oxalate; Km ADP 303.6 µM, phosphoenolpyruvate 118.6 µM; located in chloroplast stroma; evidence: experimental, PMID 17557808
   enzyme: pyruvate kinase, encoded by AT3G04050.1, AT3G25960.1, AT3G49160.1, AT3G55650.1, AT3G55810.1, AT5G08570.1, AT2G36580.1, AT3G52990.1, AT5G63680.1, AT4G26390.1, AT5G56350.1; evidence: computational
   enzyme: pyruvate kinase, encoded by PKp1 (AT3G22960.1) + PKp2 (AT5G52920.1); cofactors: Mg2+, K+; Km ADP 113.9 µM, phosphoenolpyruvate 75.1 µM; located in chloroplast stroma; evidence: experimental, PMID 17557808
   follows step 7

Genes (42): AT2G45290, AT3G60750, AT1G12230, TRA2, AT5G44520, DRT102, RSW10, RPI2, EMB3119, RPE, AT3G01850, AT1G63290, CP12-2, PRK, AT2G07732, rbcL, RBCS3B, ATMG00280, RBCS1A, RBCS2B, RBCS1B, iPGAM1, AT3G30841, iPGAM2, AT4G09520, LOS2, ENO1, ENOC, PKP-ALPHA, PKp3, AT3G04050, AT3G25960, AT3G49160, PKP-BETA1, AT3G55650, AT3G55810, AT5G08570, AT2G36580, AT3G52990, AT5G63680, AT4G26390, AT5G56350

Identifier: PWY-5723
Pathway class: Generation of Precursor Metabolite and Energy
Linked pathways: pyruvate -> pyruvate decarboxylation to acetyl CoA
Evidence: experimental
References: PMID 15592419

Summary:
Oil is a major carbon reserve in most plant seeds. Conversion of carbohydrates to oil is generally achieved by glycolysis I (from glucose 6-phosphate) and glycolysis IV (plant cytosol). Pyruvate, the end product of glycolysis, is further decarboxylated to acetyl-CoA, the precursor for fatty acid and oil biosynthesis. However, in the process, one-third of carbon is lost as CO2. An elegant experiment recently reported by Schwender et. al.[PMID 15592419], illustrated the existence of a Rubisco shunt. Comparing to glycolysis, the Rubisco shunt results in an increase of carbon conversion efficiency, yielding 20% more acetyl-CoA with 40% less carbon loss. They further showed that in oilseed rape, the Rubisco shunt is responsible for the production of 37% -75% of phosphoglycerate in the developing embryo. There are three stages in the Rubisco shunt. 

Stage I is composed of the non-oxidative pentose phosphate pathway (in reverse direction of what is shown in pentose phosphate pathway (non-oxidative branch)), where a series re-arrangement of carbon skeleton converts the six-carbon sugar fructose-6-phosphate to the five-carbon sugar ribulose-5-phosphate. Ribulose-5-phosphate is further converted to ribulose-1,5-bisphosphate. The net change is: 5 fructose-6-phosphate = 6 ribulose-1,5-bisphosphate

Stage II is catalyzed by the carboxylase activity of Rubisco, which fixes one molecule CO2 with one molecule ribulose-1,5-bisphosphate yielding two molecules three-carbon phosphoglycerate. The net change is: 6 ribulose-1,5-bisphosphate + 6 CO2 = 12 phosphoglycerate

In stage III, phosphoglycerate is converted to pyruvate via the later steps of glycolysis. Pyruvate is further metabolized to acetyl-CoA which fuels fatty acid biosynthesis (fatty acid biosynthesis initiation I and seed oil (diacylglycerol and triacylglycerol biosynthesis) accumulation. The net change is: 12 phosphoglycerate = 12 acetyl-CoA + 12 CO2

Overall, the net carbon stoichiometry via Rubisco shunt is: 5 fructose-6-phosphate = 12 acetyl-CoA + 6 CO2

Comparing to glycolysis: 5 fructose-6-phosphate = 10 acetyl-CoA + 10 CO2

Thus Rubisco shunt allows the conversion of carbohydrate into 20% more acetyl-CoA than glycolysis, and has 40% less carbon loss as CO2.

Note that there is no active Calvin-Benson-Bassham cycle following the Rubisco step in developing seeds. This allows the continuation of Rubisco shunt to stage III.

The whole pathway is located in the plastid.
